A lipid-related gene of Mus musculus (LIPID MAPS Proteome Database).

Function: Nuclear receptor. Binds preferentially to double- stranded oligonucleotide direct repeats having the consensus half- site sequence 5'-AGGTCA-3' and 4-nt spacing (DR-4). Regulates cholesterol uptake through MYLIP-dependent ubiquitination of LDLR, VLDLR and LRP8; DLDLR and LRP8. Interplays functionally with RORA for the regulation of genes involved in liver metabolism. {ECO:0000269 PubMed:18055760, ECO:0000269 PubMed:19520913, ECO:0000269 PubMed:20427281}.
Similarity: Belongs to the nuclear hormone receptor family. NR1 subfamily. {ECO:0000305}.
Similarity: Contains 1 nuclear receptor DNA-binding domain. {ECO:0000255 PROSITE-ProRule:PRU00407}.
Subcellular Location: Nucleus {ECO:0000255 PROSITE- ProRule:PRU00407}.
Subunit: Forms a heterodimer with RXR.
Tissue Specificity: Ubiquitous.
Reactome pathways: Gene Expression; Generic Transcription Pathway; Nuclear Receptor transcription pathway
GO function: DNA binding (IDA); ligand-activated sequence-specific DNA binding RNA polymerase II transcription factor activity (IDA); retinoid X receptor binding (IDA); sequence-specific DNA binding (IEA); sequence-specific DNA binding transcription factor activity (IDA); steroid hormone receptor activity (IEA); zinc ion binding (IEA)
GO process: cellular lipid metabolic process (IDA); cholesterol homeostasis (IDA); intracellular receptor signaling pathway (IDA); lipid homeostasis (IMP); negative regulation of proteolysis (IMP); negative regulation of transcription from RNA polymerase II promoter (IMP); positive regulation of cholesterol efflux (IDA); positive regulation of high-density lipoprotein particle assembly (IDA); positive regulation of lipid storage (IMP); positive regulation of pancreatic juice secretion (IMP); positive regulation of secretion of lysosomal enzymes (IMP); positive regulation of transcription from RNA polymerase II promoter (IDA); regulation of cholesterol homeostasis (IMP); regulation of transcription, DNA-templated (IDA); regulation of transcription from RNA polymerase II promoter (IGI)
GO component: nucleus (IDA)
Domains: Liver X receptor; Nuclear hormone receptor, ligand-binding; Nuclear hormone receptor, ligand-binding, core; Steroid hormone receptor; Zinc finger, NHR/GATA-type; Zinc finger, nuclear hormone receptor-type

The entry described above is Nr1h2, nuclear receptor subfamily 1, group H, member 2 (Mus musculus).